Pathway figure: Association between diabetes mellitus and neurodegeneration mediated via the insulin–phosphoinositide 3-kinase (PI3K)–Akt signaling pathway
Paper: Early Biomarkers of Neurodegenerative and Neurovascular Disorders in Diabetes. Aleksandra Gasecka, et al. J Clin Med. 2020 Sep;9(9):2807. PMC7564566, F2
Possible Mus musculus genes, matched automatically to the figure's text: Ad, Pd, Ngf, Bdnf

Caption: The association between diabetes mellitus and neurodegeneration mediated via the insulin–phosphoinositide 3-kinase (PI3K)–Akt signaling pathway. Description in the text.
